Pathway figure: Taking aim with IAP antagonists at triple-negative breast cancer: a moving target no more?
Paper: Taking aim with IAP antagonists at triple-negative breast cancer: a moving target no more?. Eric C. LaCasse. Cell Death Dis. 2020 May;11(5):350. PMC7214455, F1
Possible Homo sapiens genes, matched automatically to the figure's text: RIPK1, CASP8, FADD, TRAF2, TRADD, MLKL, RIPK3, CASP3

Caption: Schematic of death receptor signaling pathways for TNF-α, FasL, and TRAIL with ultimate cell fate outcomes shown (survival outcomes boxed in green, death outcomes boxed in red). Also indicated in three levels of red fill color (based on RNA −log10 p values) are components that are upregulated in the TCGA database for TN-BC compared with ER-positive BC. While three levels of blue fill color (based on RNA −log10 p values) are components that are downregulated in the TCGA database for TN-BC compared with ER-positive BC. Components in white fill are not indicated in the report. The yellow drug capsule represents the small-molecule IAP antagonists known as Smac mimetics (SMs), which have multiple effects illustrated here. SMs induce the degradation of cIAP1 and cIAP2 thereby stopping TNF-α/TNFR1 triggered RIPK1 ubiquitination that blocks NF-κB and AP-1 activation and shunts RIPK1 into death complexes, referred to as the ripoptosome (RIPK1, FADD, and caspase-8) or the necrosome (RIPK1, RIPK3, and MLKL). SMs can also derepress XIAP’s ability to inhibit caspase-3, which sensitizes cells to FasL- or TRAIL-induced killing. SMs can also cause the induction of TNF-α through the activation of the alternative NF-κB pathway (not illustrated here). Activated caspase-8 is able to suppress necroptosis by cleavage of RIPK1 and RIPK3 proteins.
